Organism: Homo sapiens
Modification: deacetylation

Substrates and sites (the sources may list a subunit or partner of the modifying enzyme):
ME1: Lys337 [SIGNOR; PMID 31735643]
TNF: Lys19 [SIGNOR; PMID 23552949]; Lys20 [SIGNOR; PMID 23552949]

Enzyme: SIRT6
Protein name: NAD-dependent protein deacylase sirtuin-6